Floramultine (cpd16519) in ModelSEED biochemistry

formula C21H26NO5, charge 1, mass 371.0; SMILES COc1cc2c3c(c1O)-c1c(cc(O)c(OC)c1OC)CCC3[NH+](C)CC2; InChIKey MITMOIGRCVEHJP-UHFFFAOYSA-O

KEGG C16713

Formed in:
- (S)-Autumnaline <=> 2 H+ + Floramultine (rxn12100)
Consumed in:
- S-Adenosyl-L-methionine + Floramultine <=> S-Adenosyl-homocysteine + H+ + Kreysigine (rxn12101, EC 2.1.1.-)